Organism: Saccharomyces cerevisiae S288C
EC: 1.16.1.9
Location: Vacuole membrane; Multi-pass membrane protein
General function: Involved in oxidoreductase activity
Specific function: Metalloreductase responsible for reducing vacuolar iron and copper prior to transport into the cytosol. Catalyzes the reduction of Fe(3+) to Fe(2+) and Cu(2+) to Cu(+), respectively, which can then be transported by the respective vacuolar efflux systems to the cytosol

## Metabolites
Iron(3+); Iron(2+); NADPH; NADP

## Gene Ontology
Component: cell part; membrane part; intrinsic to membrane; integral to membrane
Function: FAD or FADH2 binding; ion binding; cation binding; metal ion binding; transition metal ion binding; iron ion binding; oxidoreductase activity; catalytic activity; electron carrier activity; binding; nucleoside binding; purine nucleoside binding; adenyl nucleotide binding
Process: metabolic process; oxidation reduction

## References
PMID 9169871, PMID 9726978, PMID 10341420, PMID 14562095, PMID 16024809, PMID 16847258, PMID 17553781, PMID 17681937

Protein: Ferric reductase transmembrane component 6 (FRE6, YLL051C, UniProt Q12473); also called Ferric-chelate reductase 6